Reaction: alangimarckine (MNXM10613) = Deoxytubulosine (MNXM6236)
Not balanced or not checked.
Compounds:
- alangimarckine (MNXM10613; chebi:2536), C29H37N3O3, charge 0, SMILES CC[C@H]1CN2CCC3=C(C=C(OC)C(OC)=C3O)[C@@H]2C[C@@H]1C[C@H]1NCCC2=C1NC1=C2C=CC=C1
- Deoxytubulosine (MNXM6236; chebi:4433), C29H37N3O2, charge 0, SMILES CC[C@H]1CN2CCC3=C(C=C(OC)C(OC)=C3)[C@@H]2C[C@@H]1C[C@H]1NCCC2=C1NC1=CC=CC=C12

The same reaction in each source database:
- KEGG: Deoxytubulosine <=> Alangimarckine
- ModelSEED: Deoxytubulosine = Alangimarckine

Names: R05896

Source identifiers: KEGG R05896, ModelSEED rxn04125
MetaNetX MNXR109926
